A lipid-related gene of Homo sapiens (LIPID MAPS Proteome Database).

Function: Intracellular transport of retinol.
Similarity: Belongs to the calycin superfamily. Fatty-acid binding protein (FABP) family.
Subcellular Location: Cytoplasm .
Tissue Specificity: Higher expression in adult kidney and liver and to a lesser extent in adult and fetal spleen, adult lymph nodes and appendix, and fetal liver and kidney. Strongly decreased in hepatocellular carcinoma tissues (at protein level).
BioCyc pathways: retinoate biosynthesis I; retinoate biosynthesis II; retinol biosynthesis; the visual cycle I (vertebrates)
GO function: retinal binding (IEA); retinoid binding (TAS); retinol binding (IEA); transporter activity (IEA)
GO component: cytoplasm (IEA); extracellular vesicular exosome (IDA)
Domains: Calycin; Calycin-like; Cytosolic fatty-acid binding; Lipocalin/cytosolic fatty-acid binding domain

The entry described above is RBP5, retinol binding protein 5, cellular (Homo sapiens).